# Mecarbam
KEGG compound C18661

## Properties
* Formula: C10H20NO5PS2
* Exact mass: 329.0521
* Mol weight: 329.38

## Classification
* Pesticides > Pesticides > Insecticides > Organophosphorus insecticides

## Cross-references
* CAS: 2595-54-2
* PubChem: 124489335
